Organism: Salmonella paratyphi B (strain ATCC BAA-1250 / SPB7)

Sub-pathway: protein N(6)-(lipoyl)lysine from lipoate
Step 1 of 2: Lipoate-protein ligase A, gene lplA (SPAB_05754), UniProt A9N7E6, EC 6.3.1.20
  L-lysyl-[lipoyl-carrier protein] + (R)-lipoate + ATP = N(6)-[(R)-lipoyl]-L-lysyl-[lipoyl-carrier protein] + AMP + diphosphate + H(+) [RHEA:49288]
  Location: Cytoplasm
  Function: Catalyzes both the ATP-dependent activation of exogenously supplied lipoate to lipoyl-AMP and the transfer of the activated lipoyl onto the lipoyl domains of lipoate-dependent enzymes.
  Evidence for the pathway: by sequence model
Step 2 of 2: Lipoate-protein ligase A, gene lplA (SPAB_05754), UniProt A9N7E6, EC 6.3.1.20
  L-lysyl-[lipoyl-carrier protein] + (R)-lipoate + ATP = N(6)-[(R)-lipoyl]-L-lysyl-[lipoyl-carrier protein] + AMP + diphosphate + H(+) [RHEA:49288]
  Location: Cytoplasm
  Function: Catalyzes both the ATP-dependent activation of exogenously supplied lipoate to lipoyl-AMP and the transfer of the activated lipoyl onto the lipoyl domains of lipoate-dependent enzymes.
  Evidence for the pathway: by sequence model

Pathway: protein lipoylation via exogenous pathway (protein modification) in Salmonella paratyphi B (strain ATCC BAA-1250 / SPB7).
